Pathway figure: Use of Biologic Modifiers as a Bridge to Hematopoietic Cell Transplantation in Primary Immune Regulatory Disorders
Paper: The Use of Biologic Modifiers as a Bridge to Hematopoietic Cell Transplantation in Primary Immune Regulatory Disorders. Danielle E. Arnold, et al. Front Immunol. 2021;12:692219. PMC8264452, F1
Text mining of the figure suggests these Homo sapiens genes: APC, CD86, LRBA, PDK1
Text mining of the figure suggests these Mus musculus genes: Apc, Cd86, Lrba, Pdk1, Stat3

Caption: Biology of Precision Based Therapies. (A) CTLA4-Ig binds to CD80/86 effectively replacing the non-functional CTLA-4 protein. (B) Gain of Function mutations in PIK3CD or PIK3RI result in Activated PI3K d Syndrome. Leniolisib inhibits PI3K activation directly and sirolimus inhibits downstream enhanced mTORC1 activity. (C) Gain of function mutations in STAT1 and STAT3 cause hyperactivation STAT1 and STAT3 respectively. Jakinibs are direct inhibitors of the JAK/STAT pathway.
